Automatic matches of the figure's words to Homo sapiens gene names (unchecked): SHH, INPP5E, ARL13B, PCM1, AHI1, CEP290

Caption: JS genes implicated in the Shh, Wnt, and PDGFα signaling pathway. ARL13B and INPP5E localize to the cilium, whereas AHI1 and CEP290 localize to the basal body. CEP290, a centrosomal protein, is involved in Rab8 contained vesicle transport and ciliogenesis through its interaction with PCM-1. The disruption of ARL13B causes defects in ciliary structure and Shh signaling. ARL13B is required for body axis formation, renal function, and neural tube patterning. INPP5E plays an essential role in stabilizing cilia in response to serum stimulation, possibly by controlling PDGFα signaling. AHI1 interacts with and facilitates β-catenin (β-Cat) accumulation in the nucleus to positively modulate Wnt signaling. Wnt/β-catenin signaling via AHI1 is essential for maintaining renal homeostasis.
Paper: The role of primary cilia in neuronal function. Jeong Ho Lee, et al. Neurobiol Dis. ;38(2):167-172. PMC2953617, Fig. 2
Pathway figure: JS genes implicated in the Shh, Wnt, and PDGFA signaling pathway
